Trehalose degradation in Salmonella newport (strain SL254)

Class: Glycan degradation

Sub-pathway: D-glucose from alpha,alpha-trehalose
Step 1 of 1: Cytoplasmic trehalase, gene treF (SNSL254_A3875), UniProt B4SWF1, EC 3.2.1.28
  alpha,alpha-trehalose + H2O = alpha-D-glucose + beta-D-glucose [RHEA:32675]
  Location: Cytoplasm
  Evidence for the pathway: by sequence model
